MNXR202982: reaction in the MetaNetX namespace

Reaction: 4-oxocyclohexa-2,5-diene-1-carboxylate = 4-hydroxybenzoate
Mass and charge balanced.
Compounds:
- 4-oxocyclohexa-2,5-diene-1-carboxylate (MNXM1410624; chebi:229703), C7H5O3, charge -1, SMILES O=C1C=CC(C(=O)[O-])C=C1
- 4-hydroxybenzoate (MNXM164; chebi:17879), C7H5O3, charge -1, SMILES O=C([O-])C1=CC=C(O)C=C1

The same reaction in each source database:
- KEGG R13326: 4-Oxocyclohex-2,5-dienecarboxylate <=> 4-Hydroxybenzoate
- Rhea 79163: 4-oxocyclohexa-2,5-diene-1-carboxylate = 4-hydroxybenzoate
